ELC (muscle) (essential light chain of myosin II, muscle)
Signalling relations curated in SPIKE. Organism: Homo sapiens.
muscle isoforms of essential (alkali) light chains of myosin II

- Family with members: MYL6, MYL4, MYL3, MYL6B, MYL1